Organism: Pseudomonas aeruginosa PAO1
Location: Cytoplasmic Membrane
General function: transport

Protein: probable permease of ABC transporter (PA0204)